NCOR2 (nuclear receptor corepressor 2)
Signalling relations curated in SPIKE. Organism: Homo sapiens.

Member of: SMRT-HDAC3 (complex); RBPJ-SMRT (complex)
Upstream: SIRT1 activates (+) the regulation of PPARG by NCOR2 by deacetylation, acting on NCOR2 [Picard 2004, PMID 15175761]
Downstream: NCOR2 inhibits (-) PPARG by transcription regulation [Picard 2004, PMID 15175761]
Downstream: NCOR2 activates (+) HDAC3 by physical interaction [Karagianni 2007, PMID 17694085]
Interacts with: THRA [PMID 11259580]; NFKBIA [PMID 12589049]; AHR (Y2H) [PMID 17145710]; HDAC1 (Y2H) [PMID 11739383, 17145710]; AR [PMID 11923464]; BAG1 (IP) [PMID 19595997]; NCOR1 [PMID 11013263]; RELA [PMID 12589049]; RARA (IP) [PMID 16713569]; CBFA2T2 (IP) [PMID 16713569]; NR4A1 (IP) [PMID 16713569]; PPARG [PMID 9121466]; PPARA [PMID 11845213]; RBPJ (Y2H) [PMID 9694793, 10713164, 17145710, 18391971]; BCL6 (Y2H) [PMID 17145710]; SNW1 (Y2H) [PMID 10713164, 17145710]; SPEN (IP) [PMID 16713569]; TNIK (Y2H) [PMID 17145710]; HDAC10 (Y2H) [PMID 17145710]; RUNX1T1 (IP) [PMID 12874834, 16713569]; PGR [PMID 17347654]; ARNT (Y2H) [PMID 17145710]